Fructose and Mannose Metabolism in Blattabacterium cuenoti
Subsystem of González-Domenech2012_MetabolicNetwork_iCG230 (BioModels MODEL1110130001), a genome-scale metabolic model of Blattabacterium cuenoti. It holds 2 reactions and 2 genes.

1. ketohexokinase (KHK), EC 2.7.1.3
   D-Fructose_C6H12O6 + ATP_C10H12N5O13P3 → D-Fructose 1-phosphate_C6H11O9P + ADP_C10H12N5O10P2 + H+_H  (cytosol)
   Genes: BPLAN_006
   Evidence: PMID 19880743

2. triokinase (TRIOK), EC 2.7.1.28
   ATP_C10H12N5O13P3 + D-Glyceraldehyde_C3H6O3 → ADP_C10H12N5O10P2 + Glyceraldehyde 3-phosphate_C3H5O6P + H+_H  (cytosol)
   Genes: BPLAN_181
   Evidence: PMID 19880743

Genes: BPLAN_006, BPLAN_181